Pathway figure: Metabolism Disrupting Chemicals and Metabolic Disorders
Paper: Metabolism Disrupting Chemicals and Metabolic Disorders. Jerrold J. Heindel, et al. Reprod Toxicol. ;68:3-33. PMC5365353, Figure 3
Candidate Homo sapiens genes, from OCR of the figure and alias matching: DDT, WDTC1, DST

Caption: Glucose enters pancreatic beta-cells through glucose transporters (GLUT2 in mice and GLUT1 in humans) where it is metabolized in mitochondria resulting in an increase in the ATP/ADP ratio; this results in closure of membrane ATP-sensitive K+ channels (KATP) that are responsible for the resting membrane potential. KATP channel closure results in cellular depolarization that opens voltage-gated calcium channels, triggering Ca2+ signals that induce insulin granule exocytosis and a subsequent rise in circulating insulin levels. This secretory pathway is disrupted by EDCs at different points: 1) Bisphenol-A, nonylphenol, octylphenol and triphenyltin impair mitochondrial function. 2) Bisphenol-A blocks KATP channels after binding ERbeta. 3) Calcium signaling is altered by Bisphenol-A, Arsenic, PCBs and Triphenyltin. 4) disruption of insulin secretion has been described for Bisphenol-A, dioxins, PCBs, DDT, Arsenic, and Cadmium . Beta-cells have a low antioxidant capacity and are very sensitive to oxidative stress mediated by reactive oxygen and nitrogen species that impair their function by altering metabolism and/or KATP activity while inducing apoptosis. Mercury and Cadmium (5) are EDCs that produce oxidative stress in beta-cells. 6) Insulin gene expression is regulated by BPA via ERα, while DEHP and Cadmium provoke cell death and decrease in beta-cell mass.
